benzo(a)pyrene-1,6-quinone
Rattus norvegicus, Comparative Toxicogenomics Database, MeSH C030233

Interactions in context:
- CYP1B1 affects the metabolism of benzo(a)pyrene-1,6-quinone (PMID 24025706)
- TNF protein inhibits the reaction [Benzo(a)pyrene results in increased abundance of benzo(a)pyrene-1,6-quinone] (PMID 24025706)
- [[benzo(a)pyrene-1,6-quinone results in increased abundance of Superoxides] co-treated with [benzo(a)pyrene-1,6-quinone results in decreased abundance of Hydrogen Peroxide]] results in increased expression of UCP2 mRNA (PMID 10860543)
